echinatin
organism not stated, Comparative Toxicogenomics Database, MeSH C000623341

Echinatin results in decreased activity of protein:
- SLC22A2 (PMID 37057715)
